Putative type I interferonopathy genotypes
The type I interferonopathies: 10 years on. Yanick J. Crow, et al. Nat Rev Immunol. 2021 Oct 20 ;22(8):471-483. PMC8527296, F1

Mutations affecting ribonuclease H2 (RNase H2), a trimeric protein (encoded by RNASEH2A, RNASEH2B and RNASEH2C), and POLA1, the catalytic subunit of DNA polymerase-α, an essential component of the DNA-replication machinery, are suggested to result in an alteration in cytosolic levels of RNA–DNA hybrids. Mutations in BLM, ATM and DCLRE1C, encoding the RecQ–like helicase BLM, the DNA repair protein ataxia telangiectasia mutated (ATM) and the DNA double-strand break repair protein Artemis, respectively, lead to the accumulation of products of DNA damage. SAMHD1 hydrolyses deoxynucleoside triphosphates (dNTPs) and may also play a role in DNA repair, while TREX1 degrades single-stranded and double-stranded DNA molecules. DNASE2, encoding the lysosomal endonuclease DNase II (DNASE2), promotes clearance of nucleic acids generated through apoptosis and the phagocytosis of maturating erythroblast nuclei. Mutations in LSM11 and RNU7-1 result in a disturbance of histone stoichiometry, leading to sensing of nuclear DNA. ATAD3A mutations result in a leakage of mitochondrial DNA into the cytosol. All of the aforementioned mutant genotypes signal to interferon induction through cyclic GMP–AMP (cGAMP) synthase (cGAS)–STING signalling, which leads to the production of type I interferon (via activation of TANK-binding kinase 1 (TBK1)–interferon regulatory factor 3 (IRF3) and possibly NF-κB (not shown)). Gain-of-function mutations in STING lead to constitutive translocation of the protein from the endoplasmic reticulum to the Golgi apparatus, and dominant negative mutations in coatomer subunit-α (COPA), involved in retrograde Golgi apparatus to endoplasmic reticulum vesicular transport, also result in abnormal STING trafficking. MDA5 (encoded by IFIH1) and RIG-I (encoded by DDX58) normally sense exogenous viral double-stranded RNA (dsRNA); Aicardi–Goutières syndrome-related gain-of-function mutations in MDA5 lower its activation threshold to enable sensing of endogenous dsRNA species. dsRNA-specific adenosine deaminase 1 (ADAR1) deaminates adenosine to inosine, and loss-of-function mutations are proposed to result in the generation of abnormally immunogenic dsRNA species derived from Alu inverted repeats. Mutations in any of these proteins activate interferon signalling via an RNA-sensing pathway involving MAVS. The same is true of mutations in the mitochondrial ribonuclease polynucleotide phosphorylase (PNPT1) and in the RNA helicase SKIV2L, which plays a role in limiting the activation of the cytosolic dsRNA receptor machinery in response to IRE1-mediated RNA degradation. The predominant signalling pathway induced by mutations in N-glycanase (NGLY1), a conserved deglycosylation enzyme, remains unclear. The signalling pathways involved in inducing an interferon signature due to mutations in C1q, the first protein of the classical complement pathway, encoded by C1QA, C1QB and C1QC, and ACP5, which encodes the lysosomal phosphatase tartrate-resistant acid phosphatase (TRAP), and in the multiple genes encoding distinct proteasomal components, are also currently undefined. After induction, interferon (IFN) binds to heterodimeric interferon-α/β receptor 1 (IFNAR1), leading to phosphorylation of JAK1 and TYK2 and subsequent activation of the transcription factor complex ISGF3. ISGF3 binds to interferon-stimulated response elements in gene promoters and induces the expression of interferon-stimulated genes (ISGs). USP18 is a negative regulator of signalling downstream of IFNAR1. Ubiquitin-like protein ISG15 stabilizes the level of intracellular USP18. Mutations in ISG15 cause a reduction of the level of USP18, resulting in enhanced interferon production. While STAT2 plays a role in positive interferon signal induction, homozygous separation-of-function mutations at p.Arg148 lead to disruption of a role in limiting IFNAR2 signalling. Gain-of-function mutations in JAK1 and STAT2 lead to enhanced type I interferon and other cytokine signalling pathways. We are uncertain of the interferon status of disease related to mutations in adenosine deaminase 2 (ADA2), sterile α-motif domain-containing protein 9-like (SAMD9L), suppressor of cytokine signalling 1 (SOCS1), barrier-to-autointegration factor 1 (BAF), ENPP1 ectonucleotide pyrophosphatase/phosphodiesterase (ENPP1), ribonuclease T2 (RNASET2) and oligoadenylate synthetase 1 (OAS1), encoded by CECR1, SAMD9L, SOCS1, BAF1, ENPP1, RNASET2 and OAS1 respectively, either because of a current lack of or because of the presence of conflicting clinical, in vitro, ex vivo or in vivo evidence. PPP, triphosphate.

Possible Homo sapiens genes, matched automatically to the figure's text: RNASEH2B, RNASEH2A, RNASEH2C, POLA1, SAMHD1, DNASE2, BLM, ATM, PSMD12, PSMB4, PSMA3, PSMB8, PSMG2, PSMB9, PSMB10, POMP, C1QC, C1QA, C1QB, TREX1, CGAS, SAMD9L, SOCS1, ENPP1, ADA2, LSM11, OAS1, RNASET2, COPA, IFNAR1, ATAD3A, JAK1, STAT1, IFNAR2, PNPT1, NGLY1, USP18, ISG15, STAT2
